Pathway: (S)-allantoin degradation
Organism: Pseudomonas putida (strain W619)

Class: Nitrogen metabolism

Member: Ureidoglycolate lyase, gene allA (PputW619_3614), UniProt B1JC20, EC 4.3.2.3
  (S)-ureidoglycolate = urea + glyoxylate [RHEA:11304]
  Cofactors: Ni(2+)
  Evidence for the pathway: by sequence model
